Category: synaptosome
Organism: Homo sapiens
Source: Ramilowski location, location

Members (47):
1. ABI1, ADGRL1, BSN, CAMK2N1, CDK16, CYFIP1, CYFIP2, DLG4, DOC2A, ERC2, FARP1, ITSN1, LGI3, LIN7A, LIN7B, LIN7C, MAGI2, MPDZ, MPST, NSMF, PACSIN1, PDLIM5, PI4K2A, PPP1R9A, PRKCG, RASGRP2, RPS6KB1, SAMD4A, SH3KBP1, SIPA1L1, SLC17A6, SLC17A7, SLC17A8, SLC30A3, SNAP23, SNAP25, SNAP29, SNAPIN, SNPH, STX1A, SYNPR, SYP, TENM2, VAMP1, VAMP2, VAMP3, VAMP7